3,4-di-O-caffeoylquinic acid
Caenorhabditis elegans, Comparative Toxicogenomics Database, MeSH C478100

Effects on cell and tissue processes:
- 3,4-di-O-caffeoylquinic acid affects determination of adult lifespan (PMID 34338272)
